Organism: Klebsiella oxytoca

Sub-pathway: LL-2,6-diaminopimelate from (S)-tetrahydrodipicolinate (succinylase route)
Step 1 of 3: 2,3,4,5-tetrahydropyridine-2,6-dicarboxylate N-succinyltransferase, gene dapD, UniProt P41397, EC 2.3.1.117
  (S)-2,3,4,5-tetrahydrodipicolinate + succinyl-CoA + H2O = (S)-2-succinylamino-6-oxoheptanedioate + CoA [RHEA:17325]
  Location: Cytoplasm

Pathway: L-lysine biosynthesis via DAP pathway (amino-acid biosynthesis) in Klebsiella oxytoca.
